Lipopolysaccharide Biosynthesis / Recycling in Escherichia coli BW2952
Subsystem of iBWG_1329, a genome-scale metabolic model of Escherichia coli BW2952. It holds 71 reactions and 56 genes.

- Undecaprenyl-diphospho N-acetylglucosamine-N-acetylmannosaminuronate-N-acetamido-4,6-dideoxy-D-galactose [cytosol] -> Undecaprenyl-diphospho N-acetylglucosamine-N-acetylmannosaminuronate-N-acetamido-4,6-dideoxy-D-galactose [periplasm]. Enterobacterial common antigen transferase (flippase, cytoplasm to periplasm), encoded by BWG_RS19170. MetaNetX MNXR97878.
- 2 Undecaprenyl-diphospho N-acetylglucosamine-N-acetylmannosaminuronate-N-acetamido-4,6-dideoxy-D-galactose -> (enterobacterial common antigen)x2 undecaprenyl-diphosphate + H+ + Undecaprenyl diphosphate in the periplasm. Enterobacterial common antigen polymerase (periplasm), encoded by BWG_RS19180 and BWG_RS19135. MetaNetX MNXR97874.
- (enterobacterial common antigen)x2 undecaprenyl-diphosphate + Undecaprenyl-diphospho N-acetylglucosamine-N-acetylmannosaminuronate-N-acetamido-4,6-dideoxy-D-galactose -> (enterobacterial common antigen)x3 undecaprenyl-diphosphate + H+ + Undecaprenyl diphosphate in the periplasm. Enterobacterial common antigen polymerase (periplasm), encoded by BWG_RS19180 and BWG_RS19135. MetaNetX MNXR142826.
- (enterobacterial common antigen)x3 undecaprenyl-diphosphate + Undecaprenyl-diphospho N-acetylglucosamine-N-acetylmannosaminuronate-N-acetamido-4,6-dideoxy-D-galactose -> (enterobacterial common antigen)x4 undecaprenyl-diphosphate + H+ + Undecaprenyl diphosphate in the periplasm. Enterobacterial common antigen polymerase (periplasm), encoded by BWG_RS19180 and BWG_RS19135. MetaNetX MNXR142827.
- Core oligosaccharide lipid A + (enterobacterial common antigen)x4 undecaprenyl-diphosphate -> (enterobacterial common antigen)x4 core oligosaccharide lipid A + H+ + Undecaprenyl diphosphate in the periplasm. Enterobacterial common antigen (x4) O-antigen ligase (periplasm), encoded by BWG_RS18275. MetaNetX MNXR142825.
- ATP [cytosol] + (enterobacterial common antigen)x4 core oligosaccharide lipid A [periplasm] + H2O [cytosol] -> ADP [cytosol] + (enterobacterial common antigen)x4 core oligosaccharide lipid A [extracellular space] + H+ [cytosol] + Phosphate [cytosol]. Enterobacterial common antigen (x4) core oligosaccharide lipid A transport via ABC system (periplasm to extracellular), encoded by BWG_RS16040 and BWG_RS16045 and BWG_RS16035 and BWG_RS21950 and BWG_RS21955. MetaNetX MNXR97871.
- Core oligosaccharide lipid A + Undecaprenyl diphosphate -> Core oligosaccharide lipid A diphosphate + Undecaprenyl phosphate in the periplasm. Lipid A core kinase (periplasm), encoded by BWG_RS10785. MetaNetX MNXR96842.
- ATP [cytosol] + Core oligosaccharide lipid A diphosphate [periplasm] + H2O [cytosol] -> ADP [cytosol] + Core oligosaccharide lipid A diphosphate [extracellular space] + H+ [cytosol] + Phosphate [cytosol]. Core oligosaccharide lipid A diphosphate transport via ABC system (periplasm to extracellular), encoded by BWG_RS16040 and BWG_RS16045 and BWG_RS16035 and BWG_RS21950 and BWG_RS21955. MetaNetX MNXR96843.
- Undecaprenyl phosphate [periplasm] -> Undecaprenyl phosphate [cytosol]. Undecaprenyl phosphate transport (cytoplasm to periplasm), no gene assigned. MetaNetX MNXR105045.
- Undecaprenyl phosphate + Uridine 5''-diphospho-{beta}-4-deoxy-4-formamido-L-arabinose -> Undecaprenyl phosphate-4-amino-4-formyl-L-arabinose + UDP in the cytosol. Undecaprenyl phosphate-L-Ara4FN transferase, encoded by BWG_RS11210. MetaNetX MNXR105133.
- H2O + Undecaprenyl phosphate-4-amino-4-formyl-L-arabinose -> Formate + Undecaprenyl phosphate-4-amino-4-deoxy-L-arabinose in the cytosol. Undecaprenyl phosphate-L-Ara4FN formylase, encoded by BWG_RS11220. MetaNetX MNXR105132.
- Undecaprenyl phosphate-4-amino-4-deoxy-L-arabinose [cytosol] -> Undecaprenyl phosphate-4-amino-4-deoxy-L-arabinose [periplasm]. Transport (cytoplasm to periplasm), encoded by BWG_RS11230 and BWG_RS11235. MetaNetX MNXR105114.
- Core oligosaccharide lipid A + Undecaprenyl phosphate-4-amino-4-deoxy-L-arabinose -> 4-Amino-4-deoxy-L-arabinose modified core oligosaccharide lipid A + Undecaprenyl phosphate in the periplasm. 4-amino-4-deoxy-L-arabinotransferase (LPS lipid A modification, periplasmic face of membrane)), encoded by BWG_RS11225. MetaNetX MNXR100954.
- 4-Amino-4-deoxy-L-arabinose modified core oligosaccharide lipid A [periplasm] + ATP [cytosol] + H2O [cytosol] -> 4-Amino-4-deoxy-L-arabinose modified core oligosaccharide lipid A [extracellular space] + ADP [cytosol] + H+ [cytosol] + Phosphate [cytosol]. Arabinose modified core oligosaccharide lipid A transport via ABC system (periplasm to extracellular), encoded by BWG_RS16040 and BWG_RS16045 and BWG_RS16035 and BWG_RS21950 and BWG_RS21955. MetaNetX MNXR95378.
- ATP [cytosol] + H2O [cytosol] + KDO(2)-lipid IV(A) [periplasm] -> ADP [cytosol] + H+ [cytosol] + KDO(2)-lipid IV(A) [extracellular space] + Phosphate [cytosol]. KDO(2)-lipid IV A transport via ABC system (periplasm to extracellular), encoded by BWG_RS16040 and BWG_RS16045 and BWG_RS16035 and BWG_RS21950 and BWG_RS21955. MetaNetX MNXR100900.
- D-Arabinose 5-phosphate + H2O + Phosphoenolpyruvate -> 3-Deoxy-D-manno-octulosonate 8-phosphate + Phosphate in the cytosol. 3-deoxy -D-manno-octulosonic -acid 8-phosphate synthase (EC 2.5.1.55), encoded by BWG_RS05760. Rhea 14054, 14053; KEGG R03254; MetaNetX MNXR141202.
- H2O + 3-Deoxy-D-manno-octulosonate 8-phosphate -> 3-Deoxy-D-manno-2-octulosonate + Phosphate in the cytosol. 3-deoxy-manno-octulosonate-8-phosphatase (EC 3.1.3.45), encoded by BWG_RS16030. Rhea 11501, 11503; MetaNetX MNXR141191.
- CTP + 3-Deoxy-D-manno-2-octulosonate -> CMP-3-deoxy-D-manno-octulosonate + Diphosphate in the cytosol. 3-deoxy-manno-octulosonate cytidylyltransferase (EC 2.7.7.38), encoded by BWG_RS04295. Rhea 23449, 23448; MetaNetX MNXR100932.
- CMP-3-deoxy-D-manno-octulosonate + 2,3,2'3'-Tetrakis(beta-hydroxymyristoyl)-D-glucosaminyl-1,6-beta-D-glucosamine 1,4'-bisphosphate -> CMP + H+ + KDO-lipid IV(A) in the cytosol. 3-deoxy-D-manno-octulosonic acid transferase (EC 2.4.99.12), encoded by BWG_RS18330. Rhea 28067, 28068; KEGG R04658; MetaNetX MNXR101683.
- CMP-3-deoxy-D-manno-octulosonate + KDO-lipid IV(A) -> CMP + H+ + KDO(2)-lipid IV(A) in the cytosol. 3-deoxy-D-manno-octulosonic acid transferase (EC 2.4.99.13), encoded by BWG_RS18330. Rhea 28063, 28062; KEGG R05074, R06285; MetaNetX MNXR101684.
- Dodecanoyl-ACP (n-C12:0ACP) + KDO(2)-lipid IV(A) -> Acyl carrier protein + KDO(2)-lipid IV(A) with laurate in the cytosol. Endotoxin Synthesis (lauroyl transferase) (EC 2.3.1.241), encoded by BWG_RS05035. MetaNetX MNXR97899.
- (R)-3-Hydroxytetradecanoyl-[acyl-carrier protein] + UDP-N-acetyl-D-glucosamine <-> Acyl carrier protein + UDP-3-O-(3-hydroxytetradecanoyl)-N-acetylglucosamine in the cytosol. UDP-N-acetylglucosamine acyltransferase (EC 2.3.1.129), encoded by BWG_RS05235 and BWG_RS00915. KEGG R04567; MetaNetX MNXR105028.
- H2O + UDP-3-O-(3-hydroxytetradecanoyl)-N-acetylglucosamine -> Acetate + UDP-3-O-(3-hydroxytetradecanoyl)-D-glucosamine in the cytosol. UDP-3-O-acetylglucosamine deacetylase (EC 3.5.1.108), encoded by BWG_RS00490. Rhea 25212, 25209; KEGG R04587; MetaNetX MNXR105110.
- (R)-3-Hydroxytetradecanoyl-[acyl-carrier protein] + UDP-3-O-(3-hydroxytetradecanoyl)-D-glucosamine -> Acyl carrier protein + H+ + UDP-2,3-bis(3-hydroxytetradecanoyl)glucosamine in the cytosol. UDP-3-O-(3-hydroxymyristoyl)glucosamine acyltransferase (EC 2.3.1.191), encoded by BWG_RS00905. KEGG R04550; MetaNetX MNXR105007.
- 2,3-Bis(3-hydroxytetradecanoyl)-beta-D-glucosaminyl 1-phosphate + UDP-2,3-bis(3-hydroxytetradecanoyl)glucosamine -> H+ + Lipid A Disaccharide + UDP in the cytosol. Lipid A disaccaride synthase (EC 2.4.1.182), encoded by BWG_RS00920. Rhea 22668, 22669; KEGG R04606; MetaNetX MNXR101119.
- ATP + Lipid A Disaccharide -> ADP + H+ + 2,3,2'3'-Tetrakis(beta-hydroxymyristoyl)-D-glucosaminyl-1,6-beta-D-glucosamine 1,4'-bisphosphate in the cytosol. Tetraacyldisaccharide 4'kinase (EC 2.7.1.130), encoded by BWG_RS04280. Rhea 20702, 20701; KEGG R04657; MetaNetX MNXR104762.
- H2O + UDP-2,3-bis(3-hydroxytetradecanoyl)glucosamine -> 2 H+ + 2,3-Bis(3-hydroxytetradecanoyl)-beta-D-glucosaminyl 1-phosphate + UMP in the cytosol. UDP-sugar hydrolase (EC 3.6.1.54), encoded by BWG_RS02220. Rhea 25216, 25215; KEGG R04549; MetaNetX MNXR105170.
- KDO(2)-lipid IV(A) with laurate + Myristoyl-ACP (n-C14:0ACP) -> Acyl carrier protein + KDO(2)-lipid (A) in the cytosol. Endotoxin Synthesis (myristoyl transferase) (EC 2.3.1.243), encoded by BWG_RS09190. MetaNetX MNXR97901.
- ADP-L-glycero-D-manno-heptose + KDO(2)-lipid (A) -> ADP + H+ + Heptosyl-kdo2-lipidA in the cytosol. Heptosyltransferase I (LPS core synthesis) (EC 2.4), encoded by BWG_RS18270. Rhea 28404, 28405; MetaNetX MNXR100602.
- ADP-L-glycero-D-manno-heptose + Heptosyl-kdo2-lipidA -> ADP + H+ + Heptosyl-heptosyl-kdo2-lipidA in the cytosol. Heptosyltransferase II (LPS core synthesis) (EC 2), encoded by BWG_RS18265. Rhea 28539, 28540; MetaNetX MNXR100604.
- ATP + Heptosyl-heptosyl-kdo2-lipidA -> ADP + H+ + Phospho-heptosyl-heptosyl-kdo2-lipidA in the cytosol. LPS heptose kinase I (LPS core synthesis), encoded by BWG_RS18315. MetaNetX MNXR138511.
- ADP-L-glycero-D-manno-heptose + Phospho-heptosyl-heptosyl-kdo2-lipidA -> ADP + H+ + Heptosyl-phospho-heptosyl-heptosyl-kdo2-lipidA in the cytosol. Heptosyltransferase III (LPS core synthesis), encoded by BWG_RS18325. MetaNetX MNXR100606.
- ATP + Heptosyl-phospho-heptosyl-heptosyl-kdo2-lipidA -> ADP + H+ + Phospho-heptosyl-phospho-heptosyl-heptosyl-kdo2-lipidA in the cytosol. LPS heptose kinase II (LPS core synthesis), encoded by BWG_RS18290. MetaNetX MNXR138512.
- CMP-3-deoxy-D-manno-octulosonate + Phospho-heptosyl-phospho-heptosyl-heptosyl-kdo2-lipidA -> CMP + H+ + Kdo-phospho-heptosyl-phospho-heptosyl-heptosyl-kdo2-lipidA in the cytosol. 3-deoxy-D-manno-octulosonic acid transferase III (LPS core biosynthesis), encoded by BWG_RS18285. MetaNetX MNXR101686.
- DTDP-L-rhamnose + Kdo-phospho-heptosyl-phospho-heptosyl-heptosyl-kdo2-lipidA -> DTDP + H+ + Inner core oligosaccharide lipid A (E coli) in the cytosol. Rhamnosyltransferase I (LPS core biosynthesis), encoded by BWG_RS18310. MetaNetX MNXR104025.
- Inner core oligosaccharide lipid A (E coli) + UDPglucose -> Glucosyl-inner core oligosaccharide lipid A + H+ + UDP in the cytosol. Glucosyltransferase I (LPS core synthesis), encoded by BWG_RS18320. MetaNetX MNXR143137.
- Glucosyl-inner core oligosaccharide lipid A + UDPglucose -> Galactosyl-glucosyl-inner core oligosaccharide lipid A + H+ + UDP in the cytosol. Galactosyltransferase I (LPS core synthesis), encoded by BWG_RS18305. MetaNetX MNXR143120.
- Galactosyl-glucosyl-inner core oligosaccharide lipid A + UDPglucose -> Glucosyl-galactosyl-glucosyl-inner core oligosaccharide lipid A + H+ + UDP in the cytosol. Glucosyltransferase II (LPS core synthesis), encoded by BWG_RS18300. MetaNetX MNXR143138.
- Glucosyl-galactosyl-glucosyl-inner core oligosaccharide lipid A + UDPglucose -> Glucosyl-glucosyl-galactosyl-glucosyl-inner core oligosaccharide lipid A + H+ + UDP in the cytosol. Glucosyltransferase III (LPS core synthesis), encoded by BWG_RS18295. MetaNetX MNXR143139.
- ADP-L-glycero-D-manno-heptose + Glucosyl-glucosyl-galactosyl-glucosyl-inner core oligosaccharide lipid A -> ADP + Core oligosaccharide lipid A + H+ in the cytosol. Heptosyltransferase IV (LPS core synthesis) (EC 2.4.1.56), encoded by BWG_RS18280. MetaNetX MNXR100607.
- ATP [cytosol] + Core oligosaccharide lipid A [cytosol] + H2O [cytosol] -> ADP [cytosol] + Core oligosaccharide lipid A [periplasm] + H+ [cytosol] + Phosphate [cytosol]. Core oligosaccharide lipid A transport via ABC system (periplasm), encoded by BWG_RS04275. MetaNetX MNXR96844.
- ATP [cytosol] + Core oligosaccharide lipid A [periplasm] + H2O [cytosol] -> ADP [cytosol] + Core oligosaccharide lipid A [extracellular space] + H+ [cytosol] + Phosphate [cytosol]. Core oligosaccharide lipid A transport via ABC system (periplasm to extracellular), encoded by BWG_RS16040 and BWG_RS16045 and BWG_RS16035 and BWG_RS21950 and BWG_RS21955. MetaNetX MNXR96845.
- Core oligosaccharide lipid A + H+ + Hexadecanoate (n-C16:0) -> H2O + Hepta-acylated core oligosaccharide lipid A (E. coli) in the extracellular space. Core oligosaccharide lipid A:hexadecanoate transferase (n-C16:0) (extracellular membrane), encoded by pagP. MetaNetX MNXR101078.
- Core oligosaccharide lipid A + (O16 antigen)x4 undecaprenyl diphosphate -> H+ + (O16 antigen)x4 core oligosaccharide lipid A + Undecaprenyl diphosphate in the periplasm. O16 anitgen (x4) ligase (periplasm), encoded by BWG_RS18275. MetaNetX MNXR143257.
- ATP [cytosol] + H2O [cytosol] + (O16 antigen)x4 core oligosaccharide lipid A [periplasm] -> ADP [cytosol] + H+ [cytosol] + (O16 antigen)x4 core oligosaccharide lipid A [extracellular space] + Phosphate [cytosol]. O16 antigen (x4) core oligosaccharide lipid A transport via ABC system (periplasm to extracellular), encoded by BWG_RS16040 and BWG_RS16045 and BWG_RS16035 and BWG_RS21950 and BWG_RS21955. MetaNetX MNXR102075.
- ATP [cytosol] + H2O [cytosol] + KDO(2)-lipid (A) [cytosol] -> ADP [cytosol] + H+ [cytosol] + KDO(2)-lipid (A) [periplasm] + Phosphate [cytosol]. Lipid A transport via ABC system (periplasm), encoded by BWG_RS04275. Rhea 35251, 35254; MetaNetX MNXR101082.
- ATP [cytosol] + H2O [cytosol] + KDO(2)-lipid (A) [periplasm] -> ADP [cytosol] + H+ [cytosol] + KDO(2)-lipid (A) [extracellular space] + Phosphate [cytosol]. Lipid A transport via ABC system (periplasm to extracellular), encoded by BWG_RS16040 and BWG_RS16045 and BWG_RS16035 and BWG_RS21950 and BWG_RS21955. MetaNetX MNXR101083.
- H+ + Hexadecanoate (n-C16:0) + KDO(2)-lipid (A) -> H2O + Hepta-acylated KDO(2)-lipid (A) in the extracellular space. Lipid A:hexadecanoate transferase (n-C16:0) (extracellular membrane), encoded by pagP. MetaNetX MNXR101079.
- KDO(2)-lipid (A) + Phosphatidylethanolamine (dihexadec-9enoyl, n-C16:1) -> 1,2-Diacyl-sn-glycerol (dihexadec-9-enoyl, n-C16:1) + Phosphoethanolamine KDO(2)-lipid (A) in the periplasm. Phosphoethanolamine transferase (c-C16:1), encoded by BWG_RS17865. MetaNetX MNXR102499.
- ATP [cytosol] + Phosphoethanolamine KDO(2)-lipid (A) [periplasm] + H2O [cytosol] -> ADP [cytosol] + Phosphoethanolamine KDO(2)-lipid (A) [extracellular space] + H+ [cytosol] + Phosphate [cytosol]. Phosphoethanolamine lipid A transport via ABC system (periplasm to extracellular), encoded by BWG_RS16040 and BWG_RS16045 and BWG_RS16035 and BWG_RS21950 and BWG_RS21955. MetaNetX MNXR97922.
- KDO(2)-lipid (A) + Phosphatidylethanolamine (dioctadec-11-enoyl, n-C18:1) -> 1,2-Diacyl-sn-glycerol (dioctadec-11-enoyl, n-C18:1) + Phosphoethanolamine KDO(2)-lipid (A) in the periplasm. Phosphoethanolamine transferase (c-C16:1), encoded by BWG_RS17865. MetaNetX MNXR102500.
- Cis-hexadec-9-enoyl-[acyl-carrier protein] (n-C16:1) + KDO(2)-lipid IV(A) -> Acyl carrier protein + KDO(2)-lipid IV(A) with palmitoleoyl in the cytosol. Endotoxin Synthesis (palmitoleoyl ACP), encoded by BWG_RS11845. MetaNetX MNXR97903.
- KDO(2)-lipid IV(A) with palmitoleoyl + Myristoyl-ACP (n-C14:0ACP) -> Acyl carrier protein + Cold adapted KDO(2)-lipid (A) in the cytosol. Endotoxin Synthesis (myristoyl transferase), encoded by BWG_RS09190. MetaNetX MNXR97904.
- ATP [cytosol] + H2O [cytosol] + Cold adapted KDO(2)-lipid (A) [cytosol] -> ADP [cytosol] + H+ [cytosol] + Cold adapted KDO(2)-lipid (A) [periplasm] + Phosphate [cytosol]. Lipid (cold) A transport via ABC system (periplasm), encoded by BWG_RS04275. MetaNetX MNXR101077.
- ATP [cytosol] + H2O [cytosol] + Cold adapted KDO(2)-lipid (A) [periplasm] -> ADP [cytosol] + H+ [cytosol] + Cold adapted KDO(2)-lipid (A) [extracellular space] + Phosphate [cytosol]. Cold lipid A transport via ABC system (periplasm to extracellular), encoded by BWG_RS16040 and BWG_RS16045 and BWG_RS16035 and BWG_RS21950 and BWG_RS21955. MetaNetX MNXR96766.
- Acetyl-CoA + Rhamanosyl-N-acetylglucosamyl-undecaprenyl diphosphate -> O-acetyl-rhamanosyl-N-acetylglucosamyl-undecaprenyl diphosphate + CoA in the cytosol. Rhamanosyl-N-acetylglucosamyl-undecaprenyl diphosphate O-acetyltransferase (LPS O16 antigen biosynthesis), encoded by wbbJ. MetaNetX MNXR102081.
- O-acetyl-rhamanosyl-N-acetylglucosamyl-undecaprenyl diphosphate + UDPglucose -> Glucosyl-O-acetyl-rhamanosyl-N-acetylglucosamyl-undecaprenyl diphosphate + H+ + UDP in the cytosol. Glucosyltransferase I (LPS O16 antigen biosynthesis), encoded by BWG_RS10080. MetaNetX MNXR143258.
- Glucosyl-O-acetyl-rhamanosyl-N-acetylglucosamyl-undecaprenyl diphosphate + UDP-D-galacto-1,4-furanose -> Galactofuranosyl-glucosyl-O-acetyl-rhamanosyl-N-acetylglucosamyl-undecaprenyl diphosphate + H+ + UDP in the cytosol. Galactofuranosyltransferase (LPS O16 antigen biosynthesis), encoded by BWG_RS10090. MetaNetX MNXR102085.
- Galactofuranosyl-glucosyl-O-acetyl-rhamanosyl-N-acetylglucosamyl-undecaprenyl diphosphate + UDPglucose -> H+ + O16 antigen undecaprenyl diphosphate + UDP in the cytosol. Glucosyltransferase II (LPS O16 antigen biosynthesis), no gene assigned. MetaNetX MNXR143259.
- O16 antigen undecaprenyl diphosphate [cytosol] -> O16 antigen undecaprenyl diphosphate [periplasm]. O16 antigen (flippase, cytoplasm to periplasm), encoded by BWG_RS10105. MetaNetX MNXR102082.
- 2 O16 antigen undecaprenyl diphosphate -> H+ + (O16 antigen)x2 undecaprenyl diphosphate + Undecaprenyl diphosphate in the periplasm. O16 antigen polymerase (periplasm), encoded by BWG_RS10095 and BWG_RS10055. MetaNetX MNXR102078.
- (O16 antigen)x2 undecaprenyl diphosphate + O16 antigen undecaprenyl diphosphate -> H+ + (O16 antigen)x3 undecaprenyl diphosphate + Undecaprenyl diphosphate in the periplasm. O16 antigen polymerase (periplasm), encoded by BWG_RS10095 and BWG_RS10055. MetaNetX MNXR138661.
- (O16 antigen)x3 undecaprenyl diphosphate + O16 antigen undecaprenyl diphosphate -> H+ + (O16 antigen)x4 undecaprenyl diphosphate + Undecaprenyl diphosphate in the periplasm. O16 antigen polymerase (periplasm), encoded by BWG_RS10095 and BWG_RS10055. MetaNetX MNXR138662.
- Sedoheptulose 7-phosphate -> D-Glycero-D-manno-heptose 7-phosphate in the cytosol. Sedoheptulose 7-phosphate isomerase (EC 5.3.1.28), encoded by BWG_RS01135. KEGG R05645, R09768; MetaNetX MNXR139387.
- ATP + D-Glycero-D-manno-heptose 7-phosphate -> ADP + D-Glycero-D-manno-heptose 1,7-bisphosphate + H+ in the cytosol. D-glycero-D-manno-heptose 7-phosphate kinase, encoded by BWG_RS15305. MetaNetX MNXR143147.
- D-Glycero-D-manno-heptose 1,7-bisphosphate + H2O -> D-Glycero-D-manno-heptose 1-phosphate + Phosphate in the cytosol. D-glycero-D-manno-heptose 1,7-bisphosphate phosphatase, encoded by BWG_RS01015. MetaNetX MNXR100380.
- ATP + D-Glycero-D-manno-heptose 1-phosphate + H+ -> ADP-D-glycero-D-manno-heptose + Diphosphate in the cytosol. D-glycero-D-manno-hepose 1-phosphate adenyltransferase (EC 2.7.7.70), encoded by BWG_RS15305. Rhea 27468, 27466; KEGG R05644; MetaNetX MNXR100378.
- ADP-D-glycero-D-manno-heptose -> ADP-L-glycero-D-manno-heptose in the cytosol. ADP-D-glycero-D-manno-heptose epimerase (EC 5.1.3.20), encoded by BWG_RS18260. Rhea 17579, 17578; KEGG R05176; MetaNetX MNXR95551.
- NAD+ + UDP-D-glucuronate -> CO2 + NADH + UDP-4-keto-pyranose in the cytosol. UDP-glucuronate C-4'' decarboxylase (EC 1.1.1.305), encoded by BWG_RS11215. Rhea 24703, 24705; KEGG R07658; MetaNetX MNXR105064.
- L-Glutamate + UDP-4-keto-pyranose <-> 2-Oxoglutarate + Uridine 5''-diphospho-{beta}-4-deoxy-4-amino-L-arabinose in the cytosol. UDP-4''-ketopentose:UDP-4-amino-4-deoxy-L-arabinose aminotransferase (EC 2.6.1.87), encoded by BWG_RS11205. Rhea 24712, 24710; KEGG R07659; MetaNetX MNXR105074.
- 10-Formyltetrahydrofolate + Uridine 5''-diphospho-{beta}-4-deoxy-4-amino-L-arabinose -> H+ + 5,6,7,8-Tetrahydrofolate + Uridine 5''-diphospho-{beta}-4-deoxy-4-formamido-L-arabinose in the cytosol. UDP-L-Ara4N formyltransferase (EC 2.1.2.13), encoded by BWG_RS11215. Rhea 24708, 24706; KEGG R07660; MetaNetX MNXR105113.

Genes: BWG_RS16040, BWG_RS16045, BWG_RS16035, BWG_RS21950, BWG_RS21955, BWG_RS18260, BWG_RS04275, BWG_RS10785, BWG_RS05035, BWG_RS09190, BWG_RS18305, BWG_RS18275, BWG_RS19170, BWG_RS19180, BWG_RS19135, BWG_RS18320, BWG_RS18300, BWG_RS18295, BWG_RS11845, BWG_RS15305, BWG_RS01015, BWG_RS18315, BWG_RS18290, BWG_RS18270, BWG_RS18265, BWG_RS18325, BWG_RS18280, pagP, BWG_RS04295, BWG_RS16030, BWG_RS05760, BWG_RS11225, BWG_RS00920, wbbJ, BWG_RS10105, BWG_RS18330, BWG_RS10090, BWG_RS10080, BWG_RS10095, BWG_RS10055, BWG_RS17865, BWG_RS18285, BWG_RS18310, BWG_RS01135, BWG_RS04280, BWG_RS02220, BWG_RS00905, BWG_RS05235, BWG_RS00915, BWG_RS11215, BWG_RS11205, BWG_RS00490, BWG_RS11230, BWG_RS11235, BWG_RS11220, BWG_RS11210